IMP biosynthesis via de novo pathway in Paraburkholderia phytofirmans (strain DSM 17436 / LMG 22146 / PsJN) (Burkholderia phytofirmans)

Class: Purine metabolism

Sub-pathway: 5-amino-1-(5-phospho-D-ribosyl)imidazole from N(2)-formyl-N(1)-(5-phospho-D-ribosyl)glycinamide
Step 2 of 2: Phosphoribosylformylglycinamidine cyclo-ligase, gene purM (Bphyt_0748), UniProt B2T067, EC 6.3.3.1
  2-formamido-N(1)-(5-O-phospho-beta-D-ribosyl)acetamidine + ATP = 5-amino-1-(5-phospho-beta-D-ribosyl)imidazole + ADP + phosphate + H(+) [RHEA:23032]
  Location: Cytoplasm
  Evidence for the pathway: by sequence model

Sub-pathway: 5-formamido-1-(5-phospho-D-ribosyl)imidazole-4-carboxamide from 5-amino-1-(5-phospho-D-ribosyl)imidazole-4-carboxamide (10-formyl THF route)
Step 1 of 1: Bifunctional purine biosynthesis protein PurH, gene purH (Bphyt_3341), UniProt B2SYJ7, EC 2.1.2.3, 3.5.4.10
  (6R)-10-formyltetrahydrofolate + 5-amino-1-(5-phospho-beta-D-ribosyl)imidazole-4-carboxamide = 5-formamido-1-(5-phospho-D-ribosyl)imidazole-4-carboxamide + (6S)-5,6,7,8-tetrahydrofolate [RHEA:22192]
  IMP + H2O = 5-formamido-1-(5-phospho-D-ribosyl)imidazole-4-carboxamide [RHEA:18445]
  Evidence for the pathway: by sequence model

Sub-pathway: IMP from 5-formamido-1-(5-phospho-D-ribosyl)imidazole-4-carboxamide
Step 1 of 1: Bifunctional purine biosynthesis protein PurH, gene purH (Bphyt_3341), UniProt B2SYJ7, EC 2.1.2.3, 3.5.4.10
  (6R)-10-formyltetrahydrofolate + 5-amino-1-(5-phospho-beta-D-ribosyl)imidazole-4-carboxamide = 5-formamido-1-(5-phospho-D-ribosyl)imidazole-4-carboxamide + (6S)-5,6,7,8-tetrahydrofolate [RHEA:22192]
  IMP + H2O = 5-formamido-1-(5-phospho-D-ribosyl)imidazole-4-carboxamide [RHEA:18445]
  Evidence for the pathway: by sequence model
